The Death Effector Domain A (DedA) Family (TC 9.B.27)

Transporter Classification Database family. Class 9: Incompletely Characterized Transport Systems; subclass 9.B: Putative transport proteins. 32 transport systems.

9.B.27.1.1  The YdjX protein. While not individually essential, the eight E. coli DedA family proteins are collectively essential (Boughner and Doerrler 2012). The protein has 235 aas and 6 TMSs in a 3 + 3 TMS arrangement. This is often represented in more detail in an unusual 1 + 2 + 2 + 1 TMS arrangement, but this is only characteristic in DedA family subfamily 1.
Example: YdjX of E. coli [Proteobacteria]
Substrates: selenite(2-)
Protein: ydjX (P76219) - TVP38/TMEM64 family membrane protein YdjX - Escherichia coli (strain K12) - 6 TMS - Cell membrane / Multi-pass membrane protein
PMIDs: 9097039, 9278503, 16738553
Pfam: PF09335

9.B.27.1.2  The YdjZ protein. While not individually essential, the eight E. coli DedA family proteins are collectively essential (Boughner and Doerrler 2012).
Example: YdjZ of E. coli [Proteobacteria]
Substrates: selenite(2-)
Protein: ydjZ (P76221) - TVP38/TMEM64 family inner membrane protein YdjZ - Escherichia coli (strain K12) - 5 TMS - Cell inner membrane / Multi-pass membrane protein
PMIDs: 9278503, 16738553, 15919996
Pfam: PF09335

9.B.27.1.3  DedA homologue; possible phospholipase D/transphosphatidylase domain protein of 223 aas and 6 TMSs in a 3 + 3 TMS arrangement.
Example: DedA of Rhodococcus ruber [Actinobacteria]
Protein: M3A107 - Uncharacterized protein - Rhodococcus ruber BKS 20-38 - 5 TMS

9.B.27.1.4  Hypothetical protein of 195 aas and 5 TMSs
Example: HP of Rhodopirellula baltica [Planctomycetes]
Protein: Q7USX5 - Putative uncharacterized protein - Rhodopirellula baltica (strain SH1) - 5 TMS

9.B.27.1.5  DedA-domain protein of 179 aas and 5 TMSs.
Example: DedA protein of Anaerolinea thermophila
Protein: E8N6D2 - Hypothetical membrane protein - Anaerolinea thermophila (strain DSM 14523 / JCM 11388 / NBRC 100420 / UNI-1) - 5 TMS

9.B.27.1.6  TVP38/TMEM64 family protein, YdjX, of 215 aas and 5 TMSs in a 2 + 3 TMS arrangement.
Example: TVP38 protein of Terribacillus saccharophilus
Protein: WP_093880127.1 - TVP38/TMEM64 family protein - Terribacillus saccharophilus - 5 TMS

9.B.27.1.7  Oxalate exporter, Fp0AR (Watanabe et al. 2010). Oxalate transport in F. palustris was ATP- dependent and was strongly inhibited by several inhibitors, such as valinomycin and NH4+, suggesting the presence of a secondary oxalate transporter in this fungus.
Example: Fp0AR of Fomitopsis palustris (D7UNZ8) [Fungi]
Protein: D7UNZ8 - Oxalate transporter - Fomitopsis palustris - 5 TMS
PMIDs: 20889782
Pfam: PF09335

9.B.27.1.8  Transmembrane protein 41B, TMEM41B, of 291 aas and 5 or 6 TMSs in a possible 1 + 2 + 3 TMS arrangement. It is required for normal motor neuron development as well as autophagosome formation (Morita et al. 2018; Shoemaker et al. 2019). TMEM41B and VMP1, two endoplasmic reticulum (ER)-resident transmembrane proteins, play important roles in regulating the formation of lipid droplets (LDs), autophagy initiation, and viral infection. Both are critical to the normal distribution of cholesterol and phosphatidylserine, and they have ER scramblase activities, thus shedding light on the mechanism by which TMEM41B and VMP1 regulate LD formation, lipid distribution, macroautophagy, and viral infection (Zhang et al. 2021; Nakao and Nakano 2022). Both are lipd scramblases (Sebinelli et al. 2024).
Example: TMEM41B of Homo sapiens (Human)
Substrates: phosphatidyl-L-serine, phospholipid, cholesterol
Protein: TMEM41B (Q5BJD5) - Transmembrane protein 41B - Homo sapiens (Human) - 5 TMS - Endoplasmic reticulum membrane / Multi-pass membrane protein

9.B.27.1.9  Transmembrane protein 41A, TMEM41A, of 264 aas and 5 TMSs in a 1 + 2 + 2 TMS arrangement. TMEM41A is associated with metastasis via the modulation of E‑cadherin (Lin et al. 2018)
Example: TMEM41A of Homo sapiens
Protein: TMEM41A (Q96HV5) - Transmembrane protein 41A - Homo sapiens (Human) - 5 TMS - Membrane / Multi-pass membrane protein

9.B.27.1.10  Stasimon or TMEM41b of 320 aas and (5 or) 6 TMSs in a probable 1 + 2 + 2 + 1 TMS arrangement. The protein localizes to mitochondria-associated ER membranes and is essential for mouse embryonic development (Van Alstyne et al. 2018). It is a lipid scramblase involved in the processing and transport of GPI-anchored proteins (Cao et al. 2023). Inhibition of TMEM41B-dependent lipid scrambling promotes GPI-AP processing in the ER through PGAP1 stabilization, slowing protein trafficking (Cao et al. 2023).
Example: Stasimon of Drosophila melanogaster (Fruit fly)
Protein: stas (Q9VX39) - Transmembrane protein 41 homolog - Drosophila melanogaster (Fruit fly) - 5 TMS - Membrane / Multi-pass membrane protein

9.B.27.1.11  TVP38/TMEM64 family protein of 205 aas and 6 TMSs in a 3 + 3 TMS arrangement.
Example: VTT-domain-containing protein of Planktothrix paucivesiculata
Protein: WP_083622486.1 - TVP38/TMEM64 family protein - Planktothrix paucivesiculata - 5 TMS

9.B.27.1.12  Oxalate efflux porter, OT1, possibly a secondary carrier as suggested by the authors, but transport appeared to be dependent on ATP (Yang et al. 2022). The protein is 263 aas long and has 4 - 6 TMSs.
Example: OT1 of Hevea brasiliensis (rubber tree)
Substrates: oxalate(2-)
Protein: XP_021645179.1 - uncharacterized protein LOC110638805 - Hevea brasiliensis - 4 TMS

9.B.27.2.1  The YghB protein of 219aas and 5-6 TMSs. When both YghB and YqjA (TC# 9.b.27.2.2) are mutated, cells become alkaline tolerant and resistant to dyes and antibiotics, and a cell division defect is observed (Thompkins et al., 2008). The YqjA protein is 60% identical to YghB, and these two act synergistically to maintain a normal pmf (Kumar and Doerrler 2015). Both of these proteins can replace a deleted DedA protein, DbcA, in Burkholderia thailandensis (Panta et al. 2019).
Example: YghB of E. coli (P0AA60) [Proteobacteria]
Protein: yghB (P0AA60) - Inner membrane protein YghB - Escherichia coli (strain K12) - 5 TMS - Cell inner membrane / Multi-pass membrane protein
PMIDs: 9278503, 16738553, 3513164, 15919996
Pfam: PF09335

9.B.27.2.2  The YqjA protein is 60% identical to YghB, and these two act synergistically to maintain a normal pmf (Kumar and Doerrler 2015). Perhaps secondarily, when both YghB and YqjA are mutated, the cells exhibit a cell division defect (Thompkins et al., 2008). It has been proposed that YqjA possesses proton-dependent transport activity that is stimulated by osmolarity and that it plays a significant role in the survival of E. coli at alkaline pH, perhaps as an osmosensory cation-dependent proton transporter (a cation:proton antiporter?) (Kumar and Doerrler 2015).
Example: YqjA of E. coli 220aas; (220 aas; 6TMSs; 3+3) P0AA63 [Proteobacteria]
Substrates: hydron, selenite(2-)
Protein: yqjA (P0AA63) - Inner membrane protein YqjA - Escherichia coli (strain K12) - 6 TMS - Cell inner membrane / Multi-pass membrane protein
PMIDs: 9278503, 16738553, 15919996
Pfam: PF09335

9.B.27.2.3  DedA (SNARE-associated protein) (Putative selenite transport protein, Ledgham et al., 2005). Topology known (Daley et al., 2005)
Example: DedA of E.coli (P0ABP6) [Proteobacteria]
Substrates: selenite(2-)
Protein: dedA (P0ABP6) - Protein DedA - Escherichia coli (strain K12) - 6 TMS - Cell inner membrane / Multi-pass membrane protein
PMIDs: 3040734, 9205837, 9278503, 16738553, 3029016, 7678242, 15919996
Pfam: PF09335

9.B.27.2.4  The DedA family member involved in selenite uptake (Ledgham et al., 2005)
Example: DedA of Ralstonia (Cupriavidus) metallidurans (ABF09780) [Proteobacteria]
Substrates: selenite(2-)
Protein: Q1LJ96 - Transmembrane protein DedA family protein involved in a response to selenite - Ralstonia metallidurans (strain CH34 / ATCC 43123 / DSM 2839) - 5 TMS
Pfam: PF09335

9.B.27.2.5  The SNARE-associated Golgi protein (206 aas; 5 TMSs)
Example: SNARE-associated Golgi protein of Candidatus Parvarchaeum acidiphilum ARMAN-5 (D6GX19) [Archaea]
Protein: D6GX19 - SNARE associated protein - Candidatus Parvarchaeum acidophilus ARMAN-5 - 5 TMS

9.B.27.2.7  Uncharacterized protein of 192 aas
Example: UP of E. coli [Proteobacteria]
Protein: E4PCL6 - Uncharacterized protein - Escherichia coli O83:H1 (strain NRG 857C / AIEC) - 4 TMS

9.B.27.2.8  DedA homologue of 211 aas and 5 TMSs.
Example: DedA of Treponema pedis [Spirochaetes]
Protein: S6A2H5 - DedA integral membrane protein - Treponema pedis str. T A4 - 5 TMS

9.B.27.2.9  DedA homologue of 200 aas and 5 TMSs.
Example: DedA of Candidatus Wolfebacteria bacterium
Protein: AKM77934 - AKM77934.1 Putative DedA family, membrane protein - Candidatus Wolfebacteria bacterium GW2011_GWB1_47_1 - 5 TMS

9.B.27.2.10  DedA homologue of 216 aas and 5 TMSs.
Example: DedA of Candidatus Wolfebacteria bacterium
Protein: AKM78165 - AKM78165.1 hypothetical protein UX70_C0001G0442 - Candidatus Wolfebacteria bacterium GW2011_GWB1_47_1 - 5 TMS

9.B.27.2.11  DedA protein, DbcA, of 253 aas and 6 TMSs in a 3 + 3 TMS arrangement. Direct measurement of the membrane potential revealed that B. thailandensis ΔdbcA is partially depolarized. This loss of the pmf may lead to alterations in LPS structure as wellas severe colistin sensitivity (Panta et al. 2019).
Example: DbcA of Burkholderia thailandensis
Substrates: hydron
Protein: Q2SYY1 - DedA - Burkholderia thailandensis (strain ATCC 700388 / DSM 13276 / CIP 106301 / E264) - 6 TMS

9.B.27.2.12  Three domain protein of 770 aas and 12 TMSs with a 6 TMS DedA domain at the N-terminus (PF01569), a central 6 TMS PF09335 domain characteristic of TC family # 9.B.105, and a C-terminal glycosyl transferase domain with 0 TMSs. The protein was annotated because of this last domain (dolichyl-phosphate beta-D-mannosyltransferase) which shows sequence similarity with proteins in TC families 4.D.1 and 4.D.2. Of the tree domains, the DedA domain comes up with the highest scores in a TC Blast search.
Example: 3 domain protein of Nocardioides sp. CF8
Protein: R7XRS7 - Dolichyl-phosphate beta-D-mannosyltransferase - Nocardioides sp. CF8 - 11 TMS

9.B.27.2.13  Mannosyltransferase with 3 C-terminal TMSs in a 2 + 1 TMS arrangement. It is involved in N-Glycan biosynthesis and displays an unexpected minimal cellulose-synthase-like fold (Gandini et al. 2020).
Example: Archaea Crenarchaeota MT of Pyrobaculum calidifontis
Substrates: glycolipid
Protein: ABB56651.1 - Pyrobaculum calidifontis

9.B.27.3.1  DedA; SNARE-associated superfamilly member of 142 aas and 4 TMSs.
Example: DedA homologue of E. coli [Proteobacteria]
Protein: E1P8P0 - Conserved inner membrane protein - Escherichia coli OR:K5:H- (strain ABU 83972) - 4 TMS

9.B.27.3.2  DedA homologue of 157 aas and 4 TMSs in a 2 + 2 arrangement.
Example: DedA homologue of Haemophilus influenzae [Proteobacteria]
Protein: E7A740 - Predicted membrane protein - Haemophilus influenzae F3031 - 4 TMS

9.B.27.3.3  Putative DedA protein of 145 aas and 4 tMSs
Example: DedA homologue of Pseudomonas putidas [Proteobacteria]
Protein: B1J6T5 - Putative uncharacterized protein - Pseudomonas putida (strain W619) - 4 TMS

9.B.27.4.1  Hypothetical SNARE-associated protein of 6 putative TMSs in a 3 + 3 arrangement.
Example: HP of Rhodopirellula baltica [Planctomycetes]
Protein: Q7UPC8 - Hypothetical membrane protein - Rhodopirellula baltica (strain SH1) - 6 TMS

9.B.27.4.2  VTT domain-containing protein of 216 aas and 5 TMSs in a 3 + 2 TMS arrangement.
Example: VTT domain protein of Roseimaritima sp.
Protein: WP_164102460.1 - VTT domain-containing protein - Roseimaritima sp. JC640 - 5 TMS

9.B.27.5.1  TMEM64 of 380 aas and 6 TMSs. Functions as a regulator of the SERCA2 Ca2+ ATPase (TC# 3.A.3.2.7) by direct interaction, thereby regulating Ca2+ oscillations (Kim et al. 2013).
Example: TMEM64 of Homo sapiens [Animals]
Protein: TMEM64 (Q6YI46) - Transmembrane protein 64 - Homo sapiens (Human) - 6 TMS - Membrane / Multi-pass membrane protein

9.B.27.5.2  Tvp38p SNARE-associated Golgi protein (COG398)
Example: Tvp38 of Saccharomyces cerevisiae [Fungi]
Protein: E7Q6E0 - Tvp38p - Saccharomyces cerevisiae (strain FostersB) (Baker's yeast) - 5 TMS

9.B.27.5.3  Uncharaterized protein (DedA homologue) of 312 aas and 6 TMSs.
Example: DedA homologue of Glycine max [Plants]
Protein: LOC100800730 (I1L089) - Uncharacterized protein - Glycine max (Soybean) - 6 TMS